Drug: Podophyllum resin
KEGG drug D06484
Also called: Podophyllin

## Properties
  Source: Podophyllum peltatum

## Efficacy
  Caustic

## Comment
  resin made from roots of the American mandrake
  Treatment of warts

## Cross-references
  CAS: 9000-55-9
  PubChem: 47208140
  NIKKAJI: J944J
